Ligand: DOG
Type: metabolite

Targets:
- TRPC2 [Trpc2] (activator, agonist; mouse; PMID 14642279)
- TRPC7 [Trpc7] (activator, agonist; mouse; PMID 10488066)